A compound

Properties
  Formula: C10H12ClNO2
  Exact mass: 213.0557
  Mol weight: 213.6608

Classification
  Pesticides > Obsolete pesticides > Insecticides > Carbamate insecticide

This compound is Carbanolate.
KEGG compound C18950

Cross-references
  CAS: 671-04-5
  PubChem: 124489622
  ChEBI: 82090
